Crosstalk pathways between TCSCs and immune cells
Crosstalk between thyroid CSCs and immune cells: basic principles and clinical implications. Xiaoxiao Li, et al. Front Immunol. 2024;15(NA). PMC11703838, F4

Crosstalk pathways between TCSCs and immune cells. (A) soluble molecules Both TCSCs and immune cells can release soluble molecules that facilitate information exchange and control one another’s reactions and behaviors, creating a dynamic web of interactions. (B) Metabolite Metabolites between TCSCs and immune cells can change each other’s phenotypic and functional states, further controlling their interactions. (C) EVs Immune cells and TCSCs can both release exosomes, which are microscopic vesicles that carry particular proteins and genetic information that are transferred from one cell to another to facilitate information sharing and function regulation. (D) Immune checkpoint TCSCs and immune cells recognize each other through ligands and receptors, forming signaling pathways that regulate immune responses and shape the immune microenvironment
